polymethylated quercetin glucoside biosynthesis II - quercetagetin series (Chrysosplenium) (MetaCyc pathway; reactions matched in BKMS-react)

1. S-adenosyl-L-methionine + 5,6,3',4'-tetrahydroxy-3,7-dimethoxyflavone = S-adenosyl-L-homocysteine + 5,3',4'-trihydroxy-3,6,7-trimethoxyflavone
   enzyme: methylquercetagetin 6-O-methyltransferase (EC 2.1.1.84)
   note: natural substrates
   ids: KEGG R04505; MetaCyc 2.1.1.84-RXN; BRENDA BR43925
2. S-adenosyl-L-methionine + 3,7-dimethylquercetagetin = S-adenosyl-L-homocysteine + 3,7,4'-trimethylquercetagetin + H+
   enzyme:  (EC 2.1.1); 3,7-dimethylquercetin 4'-O-methyltransferase (EC 2.1.1.83)
   note: natural substrates
   ids: MetaCyc RXN-13842; BRENDA BS319976
3. S-adenosyl-L-methionine + 3,7,4'-trimethylquercetagetin = 3,6,7,4'-tetramethylquercetagetin + S-adenosyl-L-homocysteine + H+
   enzyme:  (EC 2.1.1)
   note: natural substrates
   ids: MetaCyc RXN-13843
4. S-adenosyl-L-methionine + 3,6,7,4'-tetramethylquercetagetin = 3,6,7,3,4'-pentamethylquercetagetin + S-adenosyl-L-homocysteine + H+
   enzyme:  (EC 2.1.1)
   note: natural substrates
   ids: MetaCyc RXN-13847
5. S-adenosyl-L-methionine + 2'-hydroxy 3,6,7,4'-tetramethylquercetagetin = 2'-hydroxy 3,6,7,3,4'-pentamethylquercetagetin + S-adenosyl-L-homocysteine + H+
   enzyme:  (EC 2.1.1)
   note: natural substrates
   ids: MetaCyc RXN-13849
6. S-adenosyl-L-methionine + 2'-hydroxy 3,6,7,4'-tetramethylquercetagetin 3'-O-beta-D-glucoside = 3,6,7,2,4'-pentamethylquercetagetin 3'-O-beta-D-glucoside + S-adenosyl-L-homocysteine + H+
   enzyme:  (EC 2.1.1)
   note: natural substrates
   ids: MetaCyc RXN-13851
7. S-adenosyl-L-methionine + 3,6,7-trimethylquercetagetin = 3,6,7,4'-tetramethylquercetagetin + S-adenosyl-L-homocysteine + H+
   enzyme:  (EC 2.1.1)
   note: natural substrates
   ids: MetaCyc RXN-13855
8. S-adenosyl-L-methionine + 2'-hydroxy 3,6,7,4'-tetramethylquercetagetin = 3,6,7,2,4'-pentamethylquercetagetin + S-adenosyl-L-homocysteine + H+
   enzyme:  (EC 2.1.1)
   note: natural substrates
   ids: MetaCyc RXN-13877
9. S-adenosyl-L-methionine + 3,7-dimethylquercetagetin = H+ + 3,7,3'-trimethylquercetagetin + S-adenosyl-L-homocysteine
   enzyme:  (EC 2.1.1)
   note: natural substrates
   ids: MetaCyc RXN-9815
10. S-adenosyl-L-methionine + 3,7,3'-trimethylquercetagetin = H+ + 3,6,7,3'-tetramethylquercetagetin + S-adenosyl-L-homocysteine
   enzyme:  (EC 2.1.1)
   note: natural substrates
   ids: MetaCyc RXN-9817
11. 3,7-dimethylquercetin + 2-oxoglutarate + dioxygen = 3,7-dimethylquercetagetin + succinate + CO2
   enzyme:  (EC 1.14.11)
   note: natural substrates
   ids: MetaCyc RXN-13839
12. 3,6,7,4'-tetramethylquercetagetin + dioxygen + NADPH + H+ = 2'-hydroxy 3,6,7,4'-tetramethylquercetagetin + NADP+ + H2O
   enzyme:  (EC 1.14.13)
   note: natural substrates
   ids: MetaCyc RXN-13848
13. UDP-alpha-D-glucose + 2'-hydroxy 3,6,7,4'-tetramethylquercetagetin = 2'-hydroxy 3,6,7,4'-tetramethylquercetagetin 3'-O-beta-D-glucoside + UDP + H+
   enzyme:  (EC 2.4.1)
   note: natural substrates
   ids: MetaCyc RXN-13850
14. UDP-alpha-D-glucose + 3,7,4'-trimethylquercetagetin = 3,7,4'-trimethylquercetagetin 3'-O-beta-D-glucoside + UDP + H+
   enzyme:  (EC 2.4.1)
   note: natural substrates
   ids: MetaCyc RXN-13874
15. UDP-alpha-D-glucose + 3,6,7,4'-tetramethylquercetagetin = 3,6,7,4'-tetramethylquercetagetin 3'-O-beta-D-glucoside + UDP + H+
   enzyme:  (EC 2.4.1)
   note: natural substrates
   ids: MetaCyc RXN-13875
16. UDP-alpha-D-glucose + 3,6,7,2,4'-pentamethylquercetagetin = 3,6,7,2,4'-pentamethylquercetagetin 3'-O-beta-D-glucoside + UDP + H+
   enzyme:  (EC 2.4.1)
   note: natural substrates
   ids: MetaCyc RXN-13878
Gene names in square brackets are Swiss-Prot proteins with that EC number.